Possible Homo sapiens genes, matched automatically to the figure's text: EGFR, SRC, LIMK1

Caption: Smoke mediates EGFR/Src-dependent and independent cell migration. In the normal human airway, adherens junctions (p120ctn, β-ctn and E-cad) are intact on the epithelial cell membrane. Smoke induces rapid activation of membrane Src through EGFR. Src activation promotes cell migration through suppression of Cof-P. When airway epithelial cells express p120ctn, EGFR and Src specific inhibitors (as those used in chemotherapy) help to stabilize p120ctn on the membrane where it functions as a tumor suppressor. In the advanced stages of lung cancer, p120ctn is translocated into the cytoplasm by smoke where it is degraded or modified. Membrane loss of p120ctn results in disruption of adherens junctions and decreased cell–cell adhesion. Src continues to be activated through EGFR but EGFR and Src inhibitors fail to block cell migration because loss of tumor-suppressing membrane p120ctn, activates an alternative EGFR/Src-independent pathway (denoted with a dotted-line). Cell migration continues via this alternative pathway in the absence of p120ctn, bypassing traditional EGFR/Src signaling and thus providing a potential mechanism of chemotherapeutic resistance.
Paper: p120-Catenin modulates airway epithelial cell migration induced by cigarette smoke. Lili Zhang, et al. Biochem Biophys Res Commun. ;417(1):49-55. PMC4066870, Fig. 4
Pathway figure: Smoke mediates EGFR/Src-dependent and independent cell migration
